SRGAP1 mutation
KEGG variant 57522v1, Homo sapiens
Type: Loss of function
Gene: SRGAP1  SLIT-ROBO Rho GTPase-activating protein 1 isoform 1

## Variations
- mutations; OmimVar: 606523

## Networks
- IgSF CAM signaling (nt06546)

## Diseases
- Thyroid cancer (H00032)

## References
- He H et al. SRGAP1 is a candidate gene for papillary thyroid carcinoma susceptibility. J Clin Endocrinol Metab 98:E973-80 (2013) doi:10.1210/jc.2012-3823
